Defa2 (MGI:MGI:94882)
Organism: Mus musculus
Type: Gene Ontology causal activity model

Annotated activities:
- Defa2 acts causally upstream of or within response to xenobiotic stimulus [direct assay: PMID 11248802]
- Defa2 acts causally upstream of or within defense response to Gram-positive bacterium [genetic interaction: PMID 11248802]
- Defa2 acts causally upstream of or within defense response to Gram-negative bacterium [genetic interaction: PMID 11248802]
- Defa2 acts causally upstream of or within cellular response to lipopolysaccharide [genetic interaction: PMID 11248802]
- Defa2 acts causally upstream of or within defense response to bacterium [direct assay: PMID 7927786]
Other statements:
- Defa2 (located in extracellular region) [direct assay: PMID 11248802]